Relations of Homo sapiens PTF1A in Comparative Toxicogenomics Database, through Pathway Commons

PTF1A is affected by arsenite(3-) [PMID 23974009]; benzo[a]pyrene [PMID 27901495]; folic acid [PMID 21867686]; sodium arsenite [PMID 29301061].